Biosynthesis of stambomycin A, stambomycin B, stambomycin C, stambomycin D in Streptomyces ambofaciens ATCC 23877

Organism: Streptomyces ambofaciens ATCC 23877 (NCBI taxon 278992)
Biosynthetic class: PKS, Type I; saccharide, hybrid/tailoring (glycosyltransferase SAMR0481)
Locus: AM238664.2, positions 488938-634937. Evidence linking the locus to the compound: Knock-out studies; Gene expression correlated with compound production
Annotation: completeness complete, quality questionable.

Compounds
- stambomycin A: C74H135NO21, 1373.9527 Da; SMILES O=C(OC(/C=C/C(O)CC(CCCC(C(C1O)C)O)O)C)CC2(O)OC(C[C@H](O[C@@H]3O[C@H](C)[C@@H](O)[C@H](N(C)C)[C@H]3O)C2C)C(C)C(O)/C(C)=C/C=C/CC(O)C(C)C(O)CCCC(O)CC(O)/C(C)=C/C(C(O)C(O)CCC(C)CC(O)CC(O)C(C)CC1)CCCC(CC)C; bioactivity: antibacterial, antiproliferative, cytotoxic
- stambomycin B: C74H135NO21, 1373.9527 Da; SMILES O=C(OC(/C=C/C(O)CC(CCCC(C(C1O)C)O)O)C)CC2(O)OC(C[C@H](O[C@@H]3O[C@H](C)[C@@H](O)[C@H](N(C)C)[C@H]3O)C2C)C(C)C(O)/C(C)=C/C=C/CC(O)C(C)C(O)CCCC(O)CC(O)/C(C)=C/C(C(O)C(O)CCC(C)CC(O)CC(O)C(C)CC1)CCCCC(C)C; bioactivity: antibacterial, antiproliferative, cytotoxic
- stambomycin C: C73H133NO21, 1359.9370 Da; SMILES O=C(OC(/C=C/C(O)CC(CCCC(C(C1O)C)O)O)C)CC2(O)OC(C[C@H](O[C@@H]3O[C@H](C)[C@@H](O)[C@H](N(C)C)[C@H]3O)C2C)C(C)C(O)/C(C)=C/C=C/CC(O)C(C)C(O)CCCC(O)CC(O)/C(C)=C/C(C(O)C(O)CCC(C)CC(O)CC(O)C(C)CC1)CCCC(C)C; bioactivity: antibacterial, antiproliferative, cytotoxic
- stambomycin D: C73H133NO21, 1359.9370 Da; SMILES O=C(OC(/C=C/C(O)CC(CCCC(C(C1O)C)O)O)C)CC2(O)OC(C[C@H](O[C@@H]3O[C@H](C)[C@@H](O)[C@H](N(C)C)[C@H]3O)C2C)C(C)C(O)/C(C)=C/C=C/CC(O)C(C)C(O)CCCC(O)CC(O)/C(C)=C/C(C(O)C(O)CCC(C)CC(O)CC(O)C(C)CC1)CCCCCC; bioactivity: antibacterial, antiproliferative, cytotoxic

methylmalonyl-CoA is used to create the propionyl starter unit in Stambomycin biosynthesis

Genes, in cluster order
- SAMR0465 (CAJ88175.1; 8154 aa, - strand): Type I modular polyketide synthase. role: scaffold biosynthesis (shown by other in vivo study); domain order PKS_KS(Modular-KS) - PKS_AT - PKS_KR - PKS_PP - PKS_KS(Modular-KS) - PKS_AT - PKS_DH - PKS_ER - PKS_KR - ACP - PKS_KS(Modular-KS) - PKS_AT - PKS_KR - ACP - PKS_KS(Modular-KS) - PKS_AT - PKS_KR - PKS_PP - PKS_KS(Modular-KS) - PKS_AT - PKS_KR - PKS_PP - PKS_Docking_Cterm
- SAMR0466 (CAJ88176.1; 3661 aa, - strand): Type I modular polyketide synthase. role: scaffold biosynthesis (shown by other in vivo study); domain order PKS_Docking_Nterm - PKS_KS(Modular-KS) - PKS_AT - PKS_DH - PKS_ER - PKS_KR - PKS_PP - PKS_KS(Modular-KS) - PKS_AT - PKS_KR - PKS_PP - PKS_Docking_Cterm
- SAMR0467 (CAJ88177.1; 5771 aa, - strand): Type I modular polyketide synthase. role: scaffold biosynthesis (shown by knock-out; other in vivo study); domain order PKS_KS(Hybrid-KS) - PKS_AT - ACP - PKS_KS(Modular-KS) - PKS_AT - PKS_DH - PKS_KR - PKS_PP - PKS_KS(Modular-KS) - PKS_AT - PKS_KR - ACP - PKS_KS(Modular-KS) - PKS_AT - PKS_KR - PKS_PP - PKS_Docking_Cterm
- SAMR0468 (CAJ88178.1; 217 aa, - strand): putative two-component system response regulator. role: regulation
- SAMR0469 (CAJ88179.1; 442 aa, - strand): putative two-component system sensor kinase. role: regulation
- SAMR0470 (CAJ88180.1; 261 aa, - strand): putative integral membrane protein. role: transport
- SAMR0471 (CAJ88181.1; 312 aa, - strand): putative ABC transporter, ATP-binding subunit. role: transport
- SAMR0472 (CAJ88182.1; 244 aa, - strand): putative TDP-N-dimethyldesosamine-N-methyltransferase. role: tailoring
- SAMR0473 (CAJ88183.1; 185 aa, - strand): putative 3,4 keto-isomerase. role: tailoring
- SAMR0474 (CAJ88184.1; 6333 aa, - strand): Type I modular polyketide synthase. role: scaffold biosynthesis (shown by other in vivo study); domain order PKS_Docking_Nterm - PKS_KS(Modular-KS) - PKS_AT - PKS_KR - PKS_PP - PKS_KS(Modular-KS) - PKS_AT - PKS_KR - ACP - PKS_KS(Modular-KS) - PKS_AT - PKS_KR - PKS_PP - PKS_KS(Modular-KS) - PKS_AT - PKS_KR - ACP - Thioesterase
- SAMRCDS1 (CBZ41585.1; 3556 aa, - strand): Type I modular polyketide synthase. role: scaffold biosynthesis (shown by other in vivo study); domain order PKS_Docking_Nterm - PKS_KS(Modular-KS) - PKS_AT - PKS_DH - PKS_KR - ACP - PKS_KS(Modular-KS) - PKS_AT - PKS_DH - PKS_KR - ACP - PKS_Docking_Cterm
- SAMR0475 (CAJ88185.2; 3157 aa, - strand): Type I modular polyketide synthase. role: scaffold biosynthesis (shown by other in vivo study); domain order PKS_Docking_Nterm - PKS_KS(Modular-KS) - PKS_AT - PKS_KR - ACP - PKS_KS(Modular-KS) - PKS_AT - PKS_KR - ACP - PKS_Docking_Cterm
- SAMR0476 (CAJ88186.1; 3565 aa, - strand): Type I modular polyketide synthase. role: scaffold biosynthesis (shown by other in vivo study); domain order PKS_KS(Modular-KS) - PKS_AT - PKS_KR - ACP - PKS_KS(Modular-KS) - PKS_AT - PKS_DH - PKS_ER - PKS_KR - ACP - PKS_Docking_Cterm
- SAMRCDS2 (CBZ41586.1; 1569 aa, - strand): Type I modular polyketide synthase. role: scaffold biosynthesis (shown by other in vivo study); domain order PKS_Docking_Nterm - PKS_KS(Modular-KS) - PKS_AT - PKS_KR - ACP - PKS_Docking_Cterm
- SAMR0477 (CAJ88187.2; 5447 aa, - strand): Type I modular polyketide synthase. role: scaffold biosynthesis (shown by other in vivo study); domain order PKS_Docking_Nterm - PKS_KS(Modular-KS) - PKS_AT - PKS_DH - PKS_ER - PKS_KR - ACP - PKS_KS(Modular-KS) - PKS_AT - PKS_KR - ACP - PKS_KS(Modular-KS) - PKS_AT - PKS_DH - PKS_KR - ACP - PKS_Docking_Cterm
- SAMR0478 (CAJ88188.1; 414 aa, - strand): Cytochrome P450. role: tailoring (shown by knock-out); domains p450
- SAMR0479 (CAJ88189.1; 401 aa, + strand): Cytochrome P450. role: tailoring (shown by knock-out); domains p450
- SAMR0480 (CAJ88190.1; 369 aa, - strand): putative aminotransferase. role: tailoring; domains DegT_DnrJ_EryC1, Aminotran_5
- SAMR0481 (CAJ88191.1; 418 aa, - strand): Glycosyltransferase. role: tailoring (shown by knock-out); domains MGT
- SAMR0482 (CAJ88192.1; 595 aa, + strand): Putative acyl-CoA synthetase. predicted role: biosynthetic, additional; domain order CAL_domain
- SAMR0483 (CAJ88193.1; 532 aa, - strand): Putative carboxyl transferase. role: precursor biosynthesis
- SAMR0484 (CAJ88194.1; 958 aa, + strand): Transcriptional activator (LAL). role: regulation (shown by other in vivo study)
- SAMR0485 (CAJ88195.1; 255 aa, + strand): putative thioesterase. predicted role: biosynthetic, additional; domain order Thioesterase
- SAMR0486 (CAJ88196.1; 329 aa, - strand): putative dTDP-glucose 4,6-dehydratase. role: tailoring; domain order NAD_binding_4
- SAMR0487 (CAJ88197.1; 290 aa, - strand): putative glucose-1-phosphate thymidyltransferase. role: tailoring; domains NTP_transf_3

Assembly line
Module 0 on SAMR0467 (PKS modular): ketosynthase - acyltransferase - ACP
Module 1 on SAMR0467 (PKS modular): ketosynthase - acyltransferase - dehydratase - ketoreductase (stereochemistry A) - ACP
Module 2 on SAMR0467 (PKS modular): ketosynthase - acyltransferase - ketoreductase (stereochemistry A) - ACP
Module 3 on SAMR0467 (PKS modular): ketosynthase - acyltransferase - ketoreductase (stereochemistry A) - ACP
Module 4 on SAMR0466 (PKS modular): ketosynthase - acyltransferase - dehydratase - enoylreductase - ketoreductase (stereochemistry A) - ACP
Module 5 on SAMR0466 (PKS modular): ketosynthase - acyltransferase - ketoreductase (stereochemistry B) - ACP
Module 6 on SAMR0465 (PKS modular): ketosynthase - acyltransferase - ketoreductase (stereochemistry B) - ACP
Module 7 on SAMR0465 (PKS modular): ketosynthase - acyltransferase - dehydratase - enoylreductase - ketoreductase (stereochemistry A) - ACP
Module 8 on SAMR0465 (PKS modular): ketosynthase - acyltransferase - ketoreductase (stereochemistry B) - ACP
Module 9 on SAMR0465 (PKS modular): ketosynthase - acyltransferase - ketoreductase (stereochemistry A) - ACP
Module 10 on SAMR0465 (PKS modular): ketosynthase - acyltransferase - ketoreductase (stereochemistry B) - ACP
Module 11 on SAMR0477 (PKS modular): ketosynthase - acyltransferase - dehydratase - enoylreductase - ketoreductase (stereochemistry A) - ACP
Module 12 on SAMR0477 (PKS modular): ketosynthase - acyltransferase - ketoreductase (stereochemistry B) - ACP
Module 13 on SAMR0477 (PKS modular): ketosynthase - acyltransferase - dehydratase - ketoreductase (stereochemistry A) - ACP
Module 14 on SAMRCDS2 (PKS modular): ketosynthase - acyltransferase - ketoreductase (stereochemistry B) - ACP
Module 15 on SAMR0476 (PKS modular): ketosynthase - acyltransferase - ketoreductase (stereochemistry B) - ACP
Module 16 on SAMR0476 (PKS modular): ketosynthase - acyltransferase - dehydratase - enoylreductase - ketoreductase (stereochemistry A) - ACP
Module 17 on SAMR0475 (PKS modular): ketosynthase - acyltransferase - ketoreductase (stereochemistry B) - ACP
Module 18 on SAMR0475 (PKS modular): ketosynthase - acyltransferase - ketoreductase (stereochemistry B) - ACP
Module 19 on SAMRCDS1 (PKS modular): ketosynthase - acyltransferase - dehydratase - ketoreductase (stereochemistry A) - ACP
Module 20 on SAMRCDS1 (PKS modular): ketosynthase - acyltransferase - dehydratase - ketoreductase (stereochemistry A) - ACP
Module 21 on SAMR0474 (PKS modular): ketosynthase - acyltransferase - ketoreductase (stereochemistry A) - ACP
Module 22 on SAMR0474 (PKS modular): ketosynthase - acyltransferase - ketoreductase (stereochemistry A) - ACP
Module 23 on SAMR0474 (PKS modular): ketosynthase - acyltransferase - ketoreductase (stereochemistry B) - ACP
Module 24 on SAMR0474 (PKS modular): ketosynthase - acyltransferase - ketoreductase - thioesterase - ACP

References: PMID 21444795, PMID 24220109